Organism: Saccharomyces cerevisiae S288C
Source: YeastCyc 27.5

Reactions in order:
1. 1,2-dipalmitoyl-sn-glycero-3-phosphocholine + H2O => 1-palmitoyl-sn-glycero-3-phosphocholine + palmitate + H+ (EC 3.1.1.4)
   enzyme: phospholipase A2, encoded by TGL4 (YKR089C); evidence: experimental, PMID 16135509, 16267052, 19150427, 20332534
   follows step 2
2. 1-palmitoyl-sn-glycero-3-phosphocholine + palmitoyl-CoA <=> 1,2-dipalmitoyl-sn-glycero-3-phosphocholine + coenzyme A (EC 2.3.1.23)
   enzyme: acyl-CoA:lyso-phosphatidylcholine acyltransferase, encoded by ALE1 (YOR175C); inhibited by Zn2+; Km palmitoyl-CoA 1.8 µM; evidence: experimental, PMID 17652094, 17726007, 17996202. Note: lyso-phosphatidylcholine as co-substrate  Km 18:1 oleoyl-CoA 49 uM Vmax 125 nmol/min/mg  Km 18:0 stearoyl-CoA 5.9 uM Vmax 12 nmol/min/mg  Km 16:1 palmitoleoyl-CoA 21 uM Vmax 142 nmol/min/mg  Km 20:4 arachidonyl-CoA 11 uM Vmax 58 nmol/min/mg
   enzyme: lyso-phosphatidylcholine acyltransferase, encoded by TAZ1 (YPR140W); activated by a phospholipid; inhibited by Zn2+, 1-palmitoyl-sn-glycero-3-phosphocholine; Km 1-palmitoyl-sn-glycero-3-phosphocholine 69 µM; evidence: experimental, PMID 15588229, 9930410. Note: Km oleoyl-CoA = 152 uM  Vmax oleoyl-CoA = 10.9 nmol/min/mg
   follows step 3
3. a phosphatidylcholine + a 1,2-diacyl-sn-glycerol => a triacyl-sn-glycerol + a 2-lysophosphatidylcholine (EC 2.3.1.158)
   enzyme: Lecithin cholesterol acyl transferase, encoded by LRO1 (YNR008W)
   enzyme: phospholipid: lyso-phosphatidylcholine acyltransferase, encoded by TAZ1 (YPR140W); evidence: experimental, PMID 15588229

Genes (4): TGL4, ALE1, TAZ1, LRO1

The pathway described above is: phospholipid remodeling (phosphatidylcholine)

Identifier: PWY-7416
Pathway class: Phosphatidylcholine Biosynthesis
Linked pathways: 1,2-dipalmitoyl-sn-glycero-3-phosphocholine -> phosphatidylcholine biosynthesis V
Evidence: experimental
References: PMID 22345606, 14321173, 31173, 14413818, 17726007, 16339082, 22090344, 19608739, 7871882, 16135509, 16267052, 20332534, 9930410, 15588229

Summary:
The homeostasis of glycerophospholipids constitutes an indispensable element for buildup, maintenance and component dynamics of cell membranes in all organisms. The many different phospholipid molecular species found in yeast basically vary in their composition of fatty acids esterified to the sn-1 and sn-2 position of a phosphorylated glycerol and a head group which can either be a choline, ethanolamine, L-serine, myo-inositol or the one phospholipid without a head group, i.e. phosphatidate (for example 1-18:1-2-18:1-phosphatidylethanolamine) [PMID 14321173, 22345606]. After the de novo synthesis of phospholipids in the Kennedy pathway (see triacylglycerol biosynthesis, phosphatidylcholine biosynthesis I) glycerophospholipids can be degraded (see triacylglycerol degradation, phospholipids degradation) and remodeled (this pathway; see also phospholipid remodeling (phosphatidylethanolamine) and phospholipid remodeling (phosphatidate)). The latter has been proposed by William E.M. Lands [PMID 14413818] who describes in the eponymous 'Lands cycle' a de-acylation-re-acylation process of phospholipids typically characterized by saturated acyl chains at the sn-1 and unsaturated acyl chains at the sn-2 position [PMID 7871882].

This remodeling process starts with the de-acylation at the sn-2 position of phospholipids catalyzed by phospholipases (e.g. phospholipase A2) generating the corresponding lyso-phospholipids. The resulting lyso-phospholipids represent the substrates for acyl-CoA dependent lyso-phospholipid acyltransferases or phospholipid transacylases which can re-acylate the sn-2 position. Generally, the Lands cycle constitutes an exchange of fatty acids at the sn-2 position which is an substantial factor in the maintenance of the homeostasis of phospholipids [PMID 17010666]. This de- and re-acylation process translates into many physiological functions, for example increasing membrane fluidity through a higher percentage of unsaturated acyl chains, re-esterification of exogenous lyso-phospholipids [PMID 17726007], buffering excess toxic fatty acids [PMID 22090344, 19608739] and maintenance of the intrinsic membrane curvature necessary to preserve membrane integrity [PMID 16339082, 31173].

In the phosphatidylcholine remodeling pathway the de-acylation of 1,2-dipalmitoyl-sn-glycero-3-phosphocholine is catalyzed by the phospholipase A2 activity of the triacylglycerol lipase TGL4p [PMID 16135509, 16267052, 20332534] whereas the re-acylation of 1-palmitoyl-sn-glycero-3-phosphocholine is carried out by the acyl-CoA dependent lyso-phosphatidylcholine acyltransferase (TAZ1p) [PMID 9930410, 15588229]. Phosphatidylcholine (PC) is a very dominant phospholipid species in membranes of most eukaryotic organisms [PMID 17010666] and as such its homeostasis must be under a very tight control to ensure the proper functioning of cell membranes [PMID 16339082].
